Data on one enzyme class from the literature (BRENDA) (part 19 of 21)
Reaction: the C-O-P bond 3' to the apurinic or apyrimidinic site in DNA is broken by a beta-elimination reaction, leaving a 3'-terminal unsaturated sugar and a product with a terminal 5'-phosphate

Cloning (continued):
- expression vectors encoding the full-length zApe and zApe (33-310) proteins in pET15b are constructed using standard subcloning techniques and verified by DNA sequencing. The zApe vectors are transformed into Rosetta (DE3) Escherichia coli, cultures are grown in LB media; Danio rerio [Georgiadis 2008]
- for expression in Escherichia coli; Pyrococcus abyssi [Hecker 2007]
- fusion protein with glutathione S-transferase; Homo sapiens [Hilbert 1997, Ikeda 1998]
- gene APE1, recombinant expression of enzyme in Escherichia coli strain Rosetta II(DE3); Homo sapiens [Miroshnikova 2016]
- gene APE1, recombinant expression of the enzyme in Escherichia coli strain Rosetta II(DE3); Homo sapiens [Beaver 2015]
- gene APN1, sequence comparisons, recombinant expression of His-tagged wild-type and mutant enzymes; Saccharomyces cerevisiae [Dyakonova 2015]
- gene xth, DNA and amino acid sequence determination and analysis, phylogenetic analysis, recombinant N-terminally His-tagged enzyme expression in Escherichia coli strains BH110 (DE3) and Rosetta 2 (DE3); Helicobacter pylori [Turgimbayeva 2018]
- Generation of random mutations in the ape1 gene and selection of variants that confer protection against H2O2. Random library of ape1 mutants is generated by transforming the mutator strain XL1-Red with the prokaryotic ape1 plasmid pKK-ape1. The H2O2-resistant phenotype (mutant D70A) is expressed in Escherichia coli strain BW528 (xth nfo), which is deficient in the major AP endonucleases, exonuclease III and endonuclease IV; Homo sapiens [Castillo-Acosta 2009]
- His-tagged APE1 is expressed in Escherichia coli M15 cells; Homo sapiens [Zawahir 2009]
- Human Ape1/Ref-1 cDNA is amplified by RT-PCR using Ape1/Ref-1-specific primers and from human GM00637 fibroblasts. AP endonuclease domain deletion mutant deltaAPD is amplified by RT-PCR using specific primers from full length human Ape1/Ref-1 cDNA. Redox domain deletion mutant deltaRD is amplified by RT-PCR using specific primers from full length human Ape1/Ref-1 cDNA.; Homo sapiens [Kim 2009]
- into the pET-14b vector; Homo sapiens [Maher 2007]
- into the pET15b vector for expression in Escherichia coli; Homo sapiens [Peddi 2006]
- into the pET15b vector for expression in Escherichia coli BL21DE3 cells; Lactiplantibacillus plantarum, Escherichia coli, Thermoplasma volcanium, Homo sapiens [Kaneda 2006, Chattopadhyay 2006]
- into the pET28a vector for expression in Escherichia coli BL21DE3 cells, into the pKK223-3 vector for transformation into the BW528 strain for subsequent complementation studies; Leishmania major [Vidal 2007]
- into the pET28b+ vector for expression in Escherichia BL21DE3 RIL cells; Homo sapiens [Sidorenko 2007]
- into the pProEX HTb vector for transformation of Escherichia coli XL-1 Blue and ER2566 cells; Neisseria meningitidis [Carpenter 2007]
- into the pRSET-A vector for expression in Escherichia coli BL21DE3/pLys cells, the expression of pE296R protein is analyzed in ASFV-infected Vero cells; African swine fever virus [Redrejo-Rodriguez 2006]
- into the pSLV vector to generate pSLX-APE-Myc; Homo sapiens [Yang 2007]
- into various expression plasmids for GFP, GST or His-tag, for expression in Escherichia coli cells; Homo sapiens [Kanno 2007]
- into vector pET-24b, recombinant plasmids maintained in Escherichia coli XL1-Blue X cells, transfected into Escherichia L21(DE3); Escherichia coli [Kropachev 2006]
- mutant A138D is produced by site-directed mutagenesis and expressed in Escherichia coli strain BW528. Overexpression of LMAPA138D sensitizes Leishmania cells to oxidative agents.; Leishmania major [Castillo-Acosta 2009]
- neuronal cell cultures are transfected with Api1 small interfering RNA, rat neuronal cell cultures are infected with adenovirus; Rattus norvegicus [Jiang 2008]
- Ntg1p and Ntg2p; Saccharomyces cerevisiae [Meadows 2003]
- overexpression in Escherichia coli; Streptococcus mutans [Faustoferri 2005]
- overproduced in Escherichia coli as a maltose binding protein(MBP)-Afogg fusion protein; Archaeoglobus fulgidus [Chung 2001]
- recombinant enzyme expression in Escherichia coli strain Rosetta II(DE3); Homo sapiens [Kuznetsova 2018a, Kuznetsova 2018b]
- recombinant expression of enzyme mutant Y105A; Sulfolobus islandicus [Yan 2017]
- recombinant expression of wild-type and mutant enzymes; Mycobacterium tuberculosis [Khanam 2015]
- Recombinant human APE1 protein is overexpressed from clone pETApe1 in Escherichia coli BL21(DE3); Homo sapiens [Lipton 2008]
- recombinant production of APE1; Mus musculus [Dyrkheeva 2008]
- repression of APE/Ref-1 by an antisense overexpression, transfection of mouse B-cells with phosphorothioate oligonucleotide, which is complementary to the APE/Ref-1 mRNA sequence and overlaps the translation initiation site (antisense oligonucleotide); Mus musculus [Merluzzi 2008]
- RKO cell lines are established, that can be induced by doxycycline to overexpress APE-1 wild-type, mutant C65A, mutant E96A or mutant E96Q; Homo sapiens [Lam 2006]
- Scr1 and Scr2; Saccharomyces cerevisiae [You 1998]
- the APE-1/Ref-1 expression vector pFLAG-APE-1 cDNA3.1 is prepared; Homo sapiens [OHara 2006]
- The human NTH1 cDNA is cloned into the PCRII plasmid and it is cloned into the EcoRI site of the pGEX-2TK vector. The hNTH1 cDNA is cut (amino acids 1-94) and cloned into the modified restriction sites in the pGEX-2TK vector. The remaining fragment (amino acids 95-312) is cloned into the pGEX-3X vector. The hNTH1 cDNA is cloned into the pET24d vector in-frame with the His-tag and into the pNTAP-B vector in-frame with the TAP-epitope. To knock down the expression of Y-box-binding protein-1, a hairpin sequence specific to Y-box-binding protein-1 is cloned into the pSuper vector. His-hNTH1 protein is produced in the BL21 bacterial strain. MCF-7 cells are transfected with a siRNA specific to hNTH1.; Homo sapiens [Guay 2008]
- The pPS904 green fluorescent protein (GFP) expression vector (2m URA3) is employed for generation of C-terminally tagged Ntg1-GFP fusion protein. The Saccharomyces cerevisiae haploid strain FY86 is utilized for all localization studies. NTG1 strain (DSC0282) is generated by precisely replacing the NTG1 open reading frame in FY86 with the kanamycin antibiotic resistance gene. Haploid yeast strain expresses integrated genomic copies of C-terminally tandem affinity purification (TAP)-tagged Ntg1. Cells expressing galactose-inducible SMT3-HA and Ntg1-GST (DSC0221) are generated by integrating the hemagglutinin tag from the vector p1375 and the GAL promoter and glutathione S-transferase (GST) tag from the vector p2245 at the C-termini of the SMT3 and NTG1 products in the haploid strain ACY737.; Saccharomyces cerevisiae [Agger 2008]
- The pPS904 green fluorescent protein (GFP) expression vector (2m URA3) is employed for generation of C-terminally tagged Ntg2-GFP fusion protein. The Saccharomyces cerevisiae haploid strain FY86 is utilized for localization studies. NTG2 strain (DSC0283) is generated by precisely replacing NTG2 open reading frame in FY86 with the kanamycin antibiotic resistance gene. Haploid yeast strain expresses integrated genomic copies of C-terminally tandem affinity purification (TAP)-tagged Ntg2. Cells expressing galactose-inducible Smt3-HA and Ntg2-GST (DSC0222) are generated by integrating the hemagglutinin tag from the vector p1375 and the GAL promoter and glutathione S-transferase (GST) tag from the vector p2245 at the C-termini of the SMT3 and NTG2 products in the haploid strain ACY737.; Saccharomyces cerevisiae [Agger 2008]
- The wild-type and mutant hApe1 proteins are expressed as GST-fusions in Escherichia coli; Homo sapiens [Georgiadis 2008]
- the yeast apurinic/apyrimidinic endonuclease gene is cloned into the pcDNA3.neo plasmid for transfection of rat RCSN-3 cells; Saccharomyces cerevisiae [Ho 2007]
- UL30 is expressed in Spodoptera frugiperda cells; Human alphaherpesvirus 1 [Bogani 2008]
- wild-type APE1 and its Cys mutants are expressed as His-tag fusion polypeptides in Escherichia coli; Homo sapiens [Mantha 2008]
- wild-type APE1 encoding full-length of APE1 and APE1 C65A/C93A encoding mutant form of APE1 in pCMVTag2B mammalian expression vector are generated by standard cloning method. TAT-APE1 is generated by insertion of full-length of APE1 into pTAT-2.1; Homo sapiens [Yuk 2008]

Purification:
- 0.3M isozyme; Rattus norvegicus [Brictreux-Gregoire 1983]
- 1100fold; Bos taurus [Henner 1987]
- 117fold; Mus musculus [Nes 1980a]
- 20000fold; Micrococcus luteus [Grafstrom 1982c]
- 5 distinct apurinic endonucleases: D1, D2, D3, D4 and E; Saccharomyces cerevisiae [Armel 1984]
- 500fold; Streptococcus mutans [Hahn 1999]
- according to protocols for purification of GFP-, GST- and His-tagged proteins; Homo sapiens [Kanno 2007]
- after affinity purification and cleavage of the His-tag, the untagged proteins to near homogeneity are purified by fast protein liquid chromatography using heparin-sepharose; Homo sapiens [Mantha 2008]
- AP endonuclease I and II, 400fold; Drosophila melanogaster [Spiering 1986]
- APE-1 proteins partially purified purified are visualized by Western blot using anti-human APE-1 antibody; Homo sapiens [Futagami 2008]
- Apn2; Saccharomyces cerevisiae [Unk 2000]
- Bacteria are lyzed in a denaturing buffer (50 mmol NaCl and phosphate pH 7.5, 4 mol urea), the His-hNTH1 protein is purified by chromatography on a nickel column followed by gel filtration on a Superdex-200 column. The TAP-hNTH1 protein is purified from a stable MCF-7 clone expressing this protein construct with a TAP purification kit.; Homo sapiens [Guay 2008]
- by ammonium sulfate precipitation and affinity chromatography, using a HiTrap chelating column, charged with Ni2+, and a HiTrap heparin column; Homo sapiens [Sidorenko 2007]
- by nickel-nitrilotriacetic acid affinity chromatography; Escherichia coli [Garcin 2008]
- Clear supernatant from cell extract is applied to two columns in series: a strong anion exchange column (Q-Sepharose) followed by a strong cation exchange (HS50). After sample loading, both columns are washed with buffer and then the Q-Sepharose column is disconnected. APE1 bound in the HS50 column is eluted with a 50-700 mM KCl gradient. Clean APE1 fractions are pooled and then dialyzed extensively in buffer to remove glycerol, elution salts, and metal ions, followed by two runs of dialysis with EDTA-free buffer. Average yield of APE1 is 200 mg out of 15 g of cells; Homo sapiens [Lipton 2008]
- dialyzed mitochondrial lysates are loaded on a HiTrap Q and SP-Sepharose columns, fractions with APE activity are loaded onto a HiTrap SP column and are further purified using a HiTrap-Heparin column; Bos taurus [Chattopadhyay 2006]
- First step is a Ni-NTA affinity chromatography. Then the Ni-NTA fractions containing zApe are combined and loaded on a pre-equilibrated MonoQ column after dilution to a final NaCl concentration of 50 mM. The protein is eluted using a linear NaCl gradient, and fractions containing the zApe are combined, digested with thrombin, and then subjected again to a final MonoQ column. The purified proteins are concentrated to 50-75 mg/ml. The mutant T58C is purified by using an Q-sepharose column as ion exchanger.; Danio rerio [Georgiadis 2008]
- full-length recombinant CSB and APE1 proteins are expressed and purified, used in direct and indirect ELISAs; Homo sapiens [Wong 2007]
- GST-EXO-3 fusion protein and GST-E68A fusion protein; Caenorhabditis elegans [Shatilla 2005]
- heparin-Sepharose column chromatography and Superdex 75 gel filtration; Rattus norvegicus [Barnes 2009]
- His-tagged APE1 is purified from Escherichia coli M15 cells by using Ni-affinity chromatography with Swell-gel Nickel-chelated discs; Homo sapiens [Zawahir 2009]
- histidine-tagged AP endonucleases are purified on Ni2+-charged HiTrap Chelating HP columns; Homo sapiens, Leishmania major [Castillo-Acosta 2009]
- HisTrap column chromatography and Hitrap Q column chromatography; Pyrococcus furiosus [Kiyonari 2009]
- HiTrap column chromatography, HiTrap heparin column chromatography, HiTrap Blue column chromatography, glutathione-Sepharose 4B column chromatography, hydroxyapatite column chromatography, and Resource S column chromatography; Escherichia coli [Zhang-Akiyama 2009]
- homogeneity; Homo sapiens [Beloglazova 1997]
- infected with bacteriophage T4; Escherichia coli [Nakabeppu 1981]
- near homogeneity; Rattus norvegicus [Thibodeau 1980a]
- Ni-NTA column chromatography and HisTrap chelating column chromatography; African swine fever virus [Redrejo-Rodriguez 2009]
- Ni-NTA column chromatography and Superdex 75 gel filtration; Homo sapiens [Barnes 2009]
- Ni-NTA column chromatography, S-Sepharose column chromatography; Homo sapiens [Bapat 2010]
- Ni-NTA column chromatography, SP-Sepharose column chromatography; Homo sapiens, Rattus norvegicus [Kim 2010]
- nickel-Sepharose resin column chromatography, gel filtration; Homo sapiens [Li 2010]
- Ntg1p and Ntg2p; Saccharomyces cerevisiae [Meadows 2003]
- nuclear and mitochondrial extracts are isolated; Saccharomyces cerevisiae [Ho 2007]
- overproduced in Escherichia coli; Archaeoglobus fulgidus [Chung 2001]
- partial; Daucus carota, Hordeum vulgare, Chlamydomonas reinhardtii [Talpaert-Borle 1982, Sachulova 1978, Frost 1984]
- partial, endonuclease A; Homo sapiens [Brent 1983]
- Purification is done using the standard glutathione affinity purification protocol. The C65A mutant is purified as follows: cell suspension is centrifuged, supernatant is loaded on a Ni-NTA column and the protein is eluted with a linear imidazole gradient. Fractions containing C65A hApe1 are further purified on an S-Sepharose column with a linear NaCl gradient.; Homo sapiens [Georgiadis 2008]
- purification of recombinant enzyme; Mus musculus [Dyrkheeva 2008]
- recombinant; Homo sapiens [Izumi 2004]
- recombinant enzyme from Escherichia coli strain Rosetta II(DE3); Homo sapiens [Kuznetsova 2018a, Kuznetsova 2018b]
- recombinant enzyme from Escherichia coli strain Rosetta II(DE3) by anion exchange chromatography, dialysis, cation exchange chromatography, dialysis, and hydrophobic interaction chromatography; Homo sapiens [Beaver 2015]
- recombinant His-tagged enzyme from Escherichia coli strain Rosetta 2 (DE3) by nickel affinity chromatography; Helicobacter pylori [Turgimbayeva 2018]
- recombinant His-tagged wild-type and mutant enzymes by nickel affinity chromatography; Saccharomyces cerevisiae [Dyakonova 2015]
- recombinant human full-length and Ndelta33 APE1 is purified using a Ni-NTA Superflow and a SP-Sepharose column; Homo sapiens [Chattopadhyay 2006]
- recombinant protein; Cricetulus griseus [Borjigin 2010]
- recombinant wild-type and mutant enzymes; Mycobacterium tuberculosis [Khanam 2015]
- RKO cell protein is extracted; Homo sapiens [Lam 2006]
- Scr1 and Scr2; Saccharomyces cerevisiae [You 1998]
- TAP-tagged Ntg1 is purified by a modified TAP method. To purify GST-tagged Ntg1, glutathione-Sepharose 4 Fast Flow beads are applied; Saccharomyces cerevisiae [Agger 2008]
- TAP-tagged Ntg2 is purified by a modified TAP method. To purify GST-tagged Ntg2, glutathione-Sepharose 4 Fast Flow beads are applied; Saccharomyces cerevisiae [Agger 2008]
- using a HisTrap HP column; Lactiplantibacillus plantarum, Escherichia coli, Thermoplasma volcanium [Kaneda 2006]
- using a metal-affinity HisTrap chelating HP column, preequilibrated with CoCl2, and size-exclusion chromatography, using a HiLoad 16/60 Superdex 200 prep grade column; Neisseria meningitidis [Carpenter 2007]
- using a Ni2+-charged HiTrap Chelating HP column and a gel filtration column; Leishmania major [Vidal 2007]
- using Ni-nitrilotriacetic acid agarose beads; African swine fever virus [Redrejo-Rodriguez 2006]
- wild-type and mutant enzymes H270A, H270R, H270L, Q315A, F319A; Homo sapiens [van der Kemp 2004]

Enzyme: EC 4.2.99.18: DNA-(apurinic or apyrimidinic site) lyase.

References:
[Nakabeppu 1981] Nakabeppu, Y.; Sekiguchi, M. Physical association of pyrimidine dimer DNA glycosylase and apurinic/apyrimidinic DNA endonuclease essential for repair of ultraviolet-damaged DNA (1981), Proc. Natl. Acad. Sci. USA, 78, 2742-2746.
[Thibodeau 1980a] Thibodeau, L.; Bricteux, S.; Verly, W.G. Purification and properties of the major apurinic/apyrimidinic endodeoxyribonuclease of rat-liver chromatin (1980), Eur. J. Biochem., 110, 379-385.
[Brictreux-Gregoire 1983] Brictreux-Gregoire, S.; Habraken, Y.; Verly, W.G. The apurinic/apyrimidinic endodeoxyribonuclease of rat-liver chromatin (1983), Eur. J. Biochem., 129, 509-517.
[Talpaert-Borle 1982] Talpaert-Borle, M.; Liuzzi, M. Base-excision repair in carrot cells. Partial purification and characterization of uracil-DNA glycosylase and apurinic/apyrimidinic endodeoxyribonuclease (1982), Eur. J. Biochem., 124, 435-440.
[Sachulova 1978] Sachulova, J.; Satava, J.; Veleminsky, J. A barley endonuclease specific for apurinic DNA. Isolation and partial characterization (1978), Eur. J. Biochem., 87, 215-220.
[Nes 1980a] Nes, I.F. Purification and properties of a mouse-cell DNA-repair endonuclease which recognizes lesions in DNA induced byy ultraviolet light, depurination, gamma-rays and OsO4 treatment (1980), Eur. J. Biochem., 112, 161-168.
[Brent 1983] Brent, T.P. Properties of a human lymphoblast AP-endonuclease asociated with activity for DAN damaged by ultraviolet light, gamma-rays, or osmium tetroxide (1983), Biochemistry, 22, 4507-4512.
[Armel 1984] Armel, P.R.; Wallace, S.S. DNA repair in Saccharomyces, purification and characterization of apurinic endonuleases (1984), J. Bacteriol., 160, 895-902.
[Spiering 1986] Spiering, A.L.; Deutsch, W.A. Drosophila apurinic/apyrimidinic DNA endonucleases. Characterization of mechanism of action and demonstration of a novel type of enzyme activation (1986), J. Biol. Chem., 261, 3222-3228.
[Frost 1984] Frost, B.F.; Small, G.D. Partial purification and characterization of the major endonuclease from Chlamydomonas reinhardtii (1984), Biochim. Biophys. Acta, 782, 170-176.
[Henner 1987] Henner, W.D.; Kiker, N.P.; Jorgensen, T.J.; Munck, J.N. Purification and amino-terminal amino acid sequence of an apurinic/apyrimidinic endonuclease from calf thymus (1987), Nucleic Acids Res., 15, 5529-5544.
[Beloglazova 1997] Beloglazova, N.G.; Petruseva, I.O.; Bulychev, N.V.; Maksakova, G.A.; Johnson, F.; Nevinskii, G.A. Isolation and substrate specificity of apurinic/apyrimidinic endonuclease from human placenta (1997), Mol. Biol., 31, 946-951.
[Hahn 1999] Hahn, K.; Faustoferri, R.C.; Quivey, R.G., Jr. Induction of an AP endonuclease activity in Streptococcus mutans during growth at low pH (1999), Mol. Microbiol., 31, 1489-1498.
[Hilbert 1997] Hilbert, T.P.; Chaung, W.; Boorstein, R.J.; Cunningham, R.P.; Teebor, G.W. Cloning and expression of the cDNA encoding the human homolog of the DNA repair enzyme, Escherichia coli endonuclease III (1997), J. Biol. Chem., 272, 6733-6740.
[Ikeda 1998] Ikeda, S.; Biswas, T.; Roy, R.; Izumi, T.; Boldogh, I.; Kurosky, A.; Sarker, A.H.; Seki, S.; Mitra, S. Purification and characterization of human NTH1, a homolog of Escherichia coli endonuclease III. Direct identification of Lys-212 as the active nucleophilic residue (1998), J. Biol. Chem., 273, 21585-21593.
[Meadows 2003] Meadows, K.L.; Song, B.; Doetsch, P.W. Characterization of AP lyase activities of Saccharomyces cerevisiae Ntg1p and Ntg2p: implications for biological function (2003), Nucleic Acids Res., 31, 5560-5567.
[Unk 2000] Unk, I.; Haracska, L.; Johnson, R.E.; Prakash, S.; Prakash, L. Apurinic endonuclease activity of yeast Apn2 protein (2000), J. Biol. Chem., 275, 22427-22434.
[You 1998] You, H.J.; Swanson, R.L.; Doetsch, P.W. Saccharomyces cerevisiae possesses two functional homologues of Escherichia coli endonuclease III (1998), Biochemistry, 37, 6033-6040.
[Grafstrom 1982c] Grafstrom, R.H.; Park, L.; Grossman, L. Enzymatic repair of pyrimidine dimer-containing DNA. A 5' dimmer DNA glycosylase: 3'apyrimidinic endonuclease mechanism from Micrococcus luteus (1982), J. Biol. Chem., 257, 13456-13474.
[Izumi 2004] Izumi, T.; Schein, C.H.; Oezguen, N.; Feng, Y.; Braun, W. Effects of backbone contacts 3' to the abasic site on the cleavage and the product binding by human apurinic/apyrimidinic endonuclease (APE1) (2004), Biochemistry, 43, 684-689.
[Shatilla 2005] Shatilla, A.; Leduc, A.; Yang, X.; Ramotar, D. Identification of two apurinic/apyrimidinic endonucleases from Caenorhabditis elegans by cross-species complementation (2005), DNA Repair, 4, 655-670.
[Faustoferri 2005] Faustoferri, R.C.; Hahn, K.; Weiss, K.; Quivey, R.G., Jr. Smx nuclease is the major, low-pH-inducible apurinic/apyrimidinic endonuclease in Streptococcus mutans (2005), J. Bacteriol., 187, 2705-2714.
[van der Kemp 2004] van der Kemp, P.A.; Charbonnier, J.B.; Audebert, M.; Boiteux, S. Catalytic and DNA-binding properties of the human Ogg1 DNA N-glycosylase/AP lyase: biochemical exploration of H270, Q315 and F319, three amino acids of the 8-oxoguanine-binding pocket (2004), Nucleic Acids Res., 32, 570-578.
[Kropachev 2006] Kropachev, K.Y.; Zharkov, D.O.; Grollman, A.P. Catalytic mechanism of Escherichia coli endonuclease VIII: roles of the intercalation loop and the zinc finger (2006), Biochemistry, 45, 12039-12049.
[Kaneda 2006] Kaneda, K.; Ohishi, K.; Sekiguchi, J.; Shida, T. Characterization of the AP endonucleases from Thermoplasma volcanium and Lactobacillus plantarum: Contributions of two important tryptophan residues to AP site recognition (2006), Biosci. Biotechnol. Biochem., 70, 2213-2221.
[Sidorenko 2007] Sidorenko, V.S.; Nevinsky, G.A.; Zharkov, D.O. Mechanism of interaction between human 8-oxoguanine-DNA glycosylase and AP endonuclease (2007), DNA Repair, 6, 317-328.
[Carpenter 2007] Carpenter, E.P.; Corbett, A.; Thomson, H.; Adacha, J.; Jensen, K.; Bergeron, J.; Kasampalidis, I.; Exley, R.; Winterbotham, M.; Tang, C.; Baldwin, G.S.; Freemont, P. AP endonuclease paralogues with distinct activities in DNA repair and bacterial pathogenesis (2007), EMBO J., 26, 1363-1372.
[Kanno 2007] Kanno, S.; Kuzuoka, H.; Sasao, S.; Hong, Z.; Lan, L.; Nakajima, S.; Yasui, A. A novel human AP endonuclease with conserved zinc-finger-like motifs involved in DNA strand break responses (2007), EMBO J., 26, 2094-2103.
[Yang 2007] Yang, B.; Chen, K.; Zhang, C.; Huang, S.; Zhang, H. Virion-associated uracil DNA glycosylase-2 and apurinic/apyrimidinic endonuclease are involved in the degradation of APOBEC3G-edited nascent HIV-1 DNA (2007), J. Biol. Chem., 282, 11667-11675.
[Maher 2007] Maher, R.L.; Bloom, L.B. Pre-steady-state kinetic characterization of the AP endonuclease activity of human AP endonuclease 1 (2007), J. Biol. Chem., 282, 30577-30585.
[OHara 2006] OHara, A.M.; Bhattacharyya, A.; Mifflin, R.C.; Smith, M.F.; Ryan, K.A.; Scott, K.G.; Naganuma, M.; Casola, A.; Izumi, T.; Mitra, S.; Ernst, P.B.; Crowe, S.E. Interleukin-8 induction by Helicobacter pylori in gastric epithelial cells is dependent on apurinic/apyrimidinic endonuclease-1/redox factor-1 (2006), J. Immunol., 177, 7990-7999.
[Vidal 2007] Vidal, A.E.; Harkiolaki, M.; Gallego, C.; Castillo-Acosta, V.M.; Ruiz-Perez, L.M.; Wilson, K.; Gonzalez-Pacanowska, D. Crystal structure and DNA repair activities of the AP endonuclease from Leishmania major (2007), J. Mol. Biol., 373, 827-838.
[Ho 2007] Ho, R.; Rachek, L.I.; Xu, Y.; Kelley, M.R.; LeDoux, S.P.; Wilson, G.L. Yeast apurinic/apyrimidinic endonuclease Apn1 protects mammalian neuronal cell line from oxidative stress (2007), J. Neurochem., 102, 13-24.
[Redrejo-Rodriguez 2006] Redrejo-Rodriguez, M.; Garcia-Escudero, R.; Yanez-Munoz, R.J.; Salas, M.L.; Salas, J. African swine fever virus protein pE296R is a DNA repair apurinic/apyrimidinic endonuclease required for virus growth in swine macrophages (2006), J. Virol., 80, 4847-4857.
[Lam 2006] Lam, W.; Park, S.Y.; Leung, C.H.; Cheng, Y.C. Apurinic/apyrimidinic endonuclease-1 protein level is associated with the cytotoxicity of L-configuration deoxycytidine analogs (troxacitabine and beta-L-2,3-dideoxy-2,3-didehydro-5-fluorocytidine) but not D-configuration deoxycytidine analogs (2006), Mol. Pharmacol., 69, 1607-1614.
[Chattopadhyay 2006] Chattopadhyay, R.; Wiederhold, L.; Szczesny, B.; Boldogh, I.; Hazra, T.K.; Izumi, T.; Mitra, S. Identification and characterization of mitochondrial abasic (AP)-endonuclease in mammalian cells (2006), Nucleic Acids Res., 34, 2067-2076.
[Wong 2007] Wong, H.K.; Muftuoglu, M.; Beck, G.; Imam, S.Z.; Bohr, V.A.; Wilson, D.M. Cockayne syndrome B protein stimulates apurinic endonuclease 1 activity and protects against agents that introduce base excision repair intermediates (2007), Nucleic Acids Res., 35, 4103-4113.
[Hecker 2007] Hecker, A.; Leulliot, N.; Gadelle, D.; Graille, M.; Justome, A.; Dorlet, P.; Brochier, C.; Quevillon-Cheruel, S.; Le Cam, E.; van Tilbeurgh, H.; Forterre, P. An archaeal orthologue of the universal protein Kae1 is an iron metalloprotein which exhibits atypical DNA-binding properties and apurinic-endonuclease activity in vitro (2007), Nucleic Acids Res., 35, 6042-6051.
[Peddi 2006] Peddi, S.R.; Chattopadhyay, R.; Naidu, C.V.; Izumi, T. The human apurinic/apyrimidinic endonuclease-1 suppresses activation of poly(adp-ribose) polymerase-1 induced by DNA single strand breaks (2006), Toxicology, 224, 44-55.
[Yuk 2008] Yuk, J.M.; Yang, C.S.; Shin, D.M.; Kim, K.K.; Lee, S.K.; Song, Y.J.; Lee, H.M.; Cho, C.H.; Jeon, B.H.; Jo, E.K. A Dual Regulatory Role of Apurinic/apyrimidinic Endonuclease 1/Redox Factor-1 in HMGB1-induced Inflammatory Responses (2008), Antioxid. Redox Signal., 11, 575-587.
[Dyrkheeva 2008] Dyrkheeva, N.S.; Khodyreva, S.N.; Lavrik, O.I. Interaction of APE1 and other repair proteins with DNA duplexes imitating intermediates of DNA repair and replication (2008), Biochemistry (Moscow), 73, 261-272.
[Jiang 2008] Jiang, Y.; Guo, C.; Vasko, M.R.; Kelley, M.R. Implications of apurinic/apyrimidinic endonuclease in reactive oxygen signaling response after cisplatin treatment of dorsal root ganglion neurons (2008), Cancer Res., 68, 6425-6434.
[Guay 2008] Guay, D.; Garand, C.; Reddy, S.; Schmutte, C.; Lebel, M. The human endonuclease III enzyme is a relevant target to potentiate cisplatin cytotoxicity in Y-box-binding protein-1 overexpressing tumor cells (2008), Cancer Sci., 99, 762-769.
[Futagami 2008] Futagami, S.; Hiratsuka, T.; Shindo, T.; Horie, A.; Hamamoto, T.; Suzuki, K.; Kusunoki, M.; Miyake, K.; Gudis, K.; Crowe, S.E.; Tsukui, T.; Sakamoto, C. Expression of apurinic/apyrimidinic endonuclease-1 (APE-1) in H. pylori-associated gastritis, gastric adenoma, and gastric cancer (2008), Helicobacter, 13, 209-218.
[Lipton 2008] Lipton, A.S.; Heck, R.W.; Primak, S.; McNeill, D.R.; Wilson, D.M.; Ellis, P.D. Characterization of Mg2+ binding to the DNA repair protein apurinic/apyrimidic endonuclease 1 via solid-state 25Mg NMR spectroscopy (2008), J. Am. Chem. Soc., 130, 9332-9341.
[Agger 2008] Agger, S.A.; Lopez-Gallego, F.; Hoye, T.R.; Schmidt-Dannert, C. Identification of sesquiterpene synthases from Nostoc punctiforme PCC 73102 and Nostoc sp. strain PCC 7120 (2008), J. Bacteriol., 190, 6084-6096.
[Zawahir 2009] Zawahir, Z.; Dayam, R.; Deng, J.; Pereira, C.; Neamati, N. Pharmacophore guided discovery of small-molecule human apurinic/apyrimidinic endonuclease 1 inhibitors (2009), J. Med. Chem., 52, 20-32.
[Mantha 2008] Mantha, A.K.; Oezguen, N.; Bhakat, K.K.; Izumi, T.; Braun, W.; Mitra, S. Unusual role of a cysteine residue in substrate binding and activity of human AP-endonuclease 1 (2008), J. Mol. Biol., 379, 28-37.
[Kim 2009] Kim, M.H.; Kim, H.B.; Acharya, S.; Sohn, H.M.; Jun, J.Y.; Chang, I.Y.; You, H.J. Ape1/Ref-1 induces GDNF responsiveness by upregulating GFRalpha1 expression (2009), Mol. Cell. Biol., 29, 2264-2277.
[Merluzzi 2008] Merluzzi, S.; Gri, G.; Gattei, V.; Pagano, M.; Pucillo, C. APE/Ref-1 makes fine-tuning of CD40-induced B cell proliferation (2008), Mol. Immunol., 45, 3731-3739.
[Georgiadis 2008] Georgiadis, M.M.; Luo, M.; Gaur, R.K.; Delaplane, S.; Li, X.; Kelley, M.R. Evolution of the redox function in mammalian apurinic/apyrimidinic endonuclease (2008), Mutat. Res., 643, 54-63.
[Garcin 2008] Garcin, E.D.; Hosfield, D.J.; Desai, S.A.; Haas, B.J.; Bjoeras, M.; Cunningham, R.P.; Tainer, J.A. DNA apurinic-apyrimidinic site binding and excision by endonuclease IV (2008), Nat. Struct. Mol. Biol., 15, 515-522.
[Castillo-Acosta 2009] Castillo-Acosta, V.M.; Ruiz-Perez, L.M.; Yang, W.; Gonzalez-Pacanowska, D.; Vidal, A.E. Identification of a residue critical for the excision of 3-blocking ends in apurinic/apyrimidinic endonucleases of the Xth family (2009), Nucleic Acids Res., 37, 1829-1842.
[Bogani 2008] Bogani, F.; Boehmer, P.E. The replicative DNA polymerase of herpes simplex virus 1 exhibits apurinic/apyrimidinic and 5-deoxyribose phosphate lyase activities (2008), Proc. Natl. Acad. Sci. USA, 105, 11709-11714.
[Kim 2010] Kim, S.E.; Gorrell, A.; Rader, S.D.; Lee, C.H. Endoribonuclease activity of human apurinic/apyrimidinic endonuclease 1 revealed by a real-time fluorometric assay (2010), Anal. Biochem., 398, 69-75.
[Li 2010] Li, M.; Zhong, Z.; Zhu, J.; Xiang, D.; Dai, N.; Cao, X.; Qing, Y.; Yang, Z.; Xie, J.; Li, Z.; Baugh, L.; Wang, G.; Wang, D. Identification and characterization of mitochondrial targeting sequence of human apurinic/apyrimidinic endonuclease 1 (2010), J. Biol. Chem., 285, 14871-14881.
[Bapat 2010] Bapat, A.; Glass, L.S.; Luo, M.; Fishel, M.L.; Long, E.C.; Georgiadis, M.M.; Kelley, M.R. Novel small molecule inhibitor of Ape1 endonuclease blocks proliferation and reduces viability of glioblastoma cells (2010), J. Pharmacol. Exp. Ther., 334, 988-998.
[Zhang-Akiyama 2009] Zhang-Akiyama, Q.M.; Morinaga, H.; Kikuchi, M.; Yonekura, S.; Sugiyama, H.; Yamamoto, K.; Yonei, S. KsgA, a 16S rRNA adenine methyltransferase, has a novel DNA glycosylase/AP lyase activity to prevent mutations in Escherichia coli (2009), Nucleic Acids Res., 37, 2116-2125.
[Barnes 2009] Barnes, T.; Kim, W.C.; Mantha, A.K.; Kim, S.E.; Izumi, T.; Mitra, S.; Lee, C.H. Identification of apurinic/apyrimidinic endonuclease 1 (APE1) as the endoribonuclease that cleaves c-myc mRNA (2009), Nucleic Acids Res., 37, 3946-3958.
[Kiyonari 2009] Kiyonari, S.; Tahara, S.; Shirai, T.; Iwai, S.; Ishino, S.; Ishino, Y. Biochemical properties and base excision repair complex formation of apurinic/apyrimidinic endonuclease from Pyrococcus furiosus (2009), Nucleic Acids Res., 37, 6439-6453.
[Redrejo-Rodriguez 2009] Redrejo-Rodriguez, M.; Ishchenko, A.A.; Saparbaev, M.K.; Salas, M.L.; Salas, J. African swine fever virus AP endonuclease is a redox-sensitive enzyme that repairs alkylating and oxidative damage to DNA (2009), Virology, 390, 102-109.
[Borjigin 2010] Borjigin, M.; Martinez, B.; Purohit, S.; de la Rosa, G.; Arenaz, P.; Stec, B. Chinese hamster apurinic/apyrimidinic endonuclease (chAPE1) expressed in sf9 cells reveals that its endonuclease activity is regulated by phosphorylation (2010), FEBS J., 277, 4732-4740.
[Chung 2001] Chung, J.H.; Suh, M.J.; Park, Y.I.; Tainer, J.A.; Han, Y.S. Repair activities of 8-oxoguanine DNA glycosylase from Archaeoglobus fulgidus, a hyperthermophilic archaeon (2001), Mutat. Res., 486, 99-111.
[Yan 2017] Yan, Z.; Yuan, Z.; Ni, J.; Gu, L.; Shen, Y. Crystal structure of the crenarchaeal ExoIII AP endonuclease SisExoIII reveals a conserved disulfide bond endowing the protein with thermostability (2017), Biochem. Biophys. Res. Commun., 490, 774-779 .
[Dyakonova 2015] Dyakonova, E.S.; Koval, V.V.; Lomzov, A.A.; Ishchenko, A.A.; Fedorova, O.S. The role of His-83 of yeast apurinic/apyrimidinic endonuclease Apn1 in catalytic incision of abasic sites in DNA (2015), Biochim. Biophys. Acta, 1850, 1297-1309 .
[Miroshnikova 2016] Miroshnikova, A.D.; Kuznetsova, A.A.; Vorobjev, Y.N.; Kuznetsov, N.A.; Fedorova, O.S. Effects of mono- and divalent metal ions on DNA binding and catalysis of human apurinic/apyrimidinic endonuclease 1 (2016), Mol. Biosyst., 12, 1527-1539 .
[Kuznetsova 2018a] Kuznetsova, A.A.; Fedorova, O.S.; Kuznetsov, N.A. Kinetic features of 30-50 exonuclease activity of human AP-endonuclease APE1 (2018), Molecules, 23, E2101 .
[Beaver 2015] Beaver, J.M.; Lai, Y.; Xu, M.; Casin, A.H.; Laverde, E.E.; Liu, Y. AP endonuclease 1 prevents trinucleotide repeat expansion via a novel mechanism during base excision repair (2015), Nucleic Acids Res., 43, 5948-5960 .
[Kuznetsova 2018b] Kuznetsova, A.A.; Matveeva, A.G.; Milov, A.D.; Vorobjev, Y.N.; Dzuba, S.A.; Fedorova, O.S.; Kuznetsov, N.A. Substrate specificity of human apurinic/apyrimidinic endonuclease APE1 in the nucleotide incision repair pathway (2018), Nucleic Acids Res., 46, 11454-11465 .
[Turgimbayeva 2018] Turgimbayeva, A.; Abeldenov, S.; Zharkov, D.O.; Ishchenko, A.A.; Ramankulov, Y.; Saparbaev, M.; Khassenov, B. Characterization of biochemical properties of an apurinic/apyrimidinic endonuclease from Helicobacter pylori (2018), PLoS ONE, 13, e0202232 .
[Khanam 2015] Khanam, T.; Shukla, A.; Rai, N.; Ramachandran, R. Critical determinants for substrate recognition and catalysis in the M. tuberculosis class II AP-endonuclease/3'-5' exonuclease III (2015), Biochim. Biophys. Acta, 1854, 505-516 .